Cilazapril
organism not stated, Comparative Toxicogenomics Database, MeSH D017315

Cilazapril affects the cleavage of protein alternative form:
- AGT (PMID 2468061)

Effects on cell and tissue processes:
- Cilazapril results in decreased cell population proliferation, in Arteries, Myocytes, Smooth Muscle (PMID 9640960)
- Cilazapril inhibits the reaction [AGT protein alternative form results in increased vasoconstriction], in Blood Vessels (PMID 2468061)
